# ESX secretion system protein EccD
KEGG ortholog K27087
Symbol: eccD

Functional classification:
  KEGG Orthology (KO) > Brite Hierarchies > Protein families: signaling and cellular processes > Secretion system
  Secretion system > Type VII secretion system > ESX secretion system protein

Genes in model organisms:
  Mycobacterium tuberculosis H37Rv: eccD3, eccD5, eccD4, eccD1, eccD2

Cross-references:
  TC: 3.A.24.1 3.A.24.2 3.A.24.3 3.A.24.4 3.A.24.5

References:
  Bitter W et al. Systematic genetic nomenclature for type VII secretion systems. PLoS Pathog 5:e1000507 (2009) doi:10.1371/journal.ppat.1000507
